EC 2.5.1.122: 4-O-dimethylallyl-L-tyrosine synthase (BRENDA)
Reaction: dimethylallyl diphosphate + L-tyrosine = diphosphate + 4-O-dimethylallyl-L-tyrosine
Class: Transferases > Transferring alkyl or aryl groups, other than methyl groups > Transferring alkyl or aryl groups, other than methyl groups (only sub-subclass identified to date)
Synonyms: ANI_1_660114, CAK41583, SirD, tyrosine O-prenyltransferase, tyrosine-O-prenyltransferase, TyrPT

Protein in Leptosphaeria maculans: studied in [Yu 2011, Zou 2011]; sirD (Q6Q874) [Rudolf 2013, Kremer 2010, Yu 2015, Bandari 2017]
Natural substrates and products in Leptosphaeria maculans: dimethylallyl diphosphate + L-tyrosine -> diphosphate + 4-O-dimethylallyl-L-tyrosine [Yu 2011, Bandari 2017]; dimethylallyl diphosphate + L-tyrosine -> diphosphate + 4-O-dimethylallyl-L-tyrosine (first committed step in the biosynthesis of the phytotoxin sirodesmin PL) [Rudolf 2013]; dimethylallyl diphosphate + L-tyrosine -> diphosphate + 4-O-dimethylallyl-L-tyrosine (the enzyme is involved in biosynthesis of sirodesmin PL) [Zou 2011]; dimethylallyl diphosphate + L-tyrosine -> diphosphate + 4-O-dimethylallyl-L-tyrosine (the enzyme is involved in biosynthesis of the phytotoxin sirodesmin PL) [Kremer 2010]
Substrates and products in Leptosphaeria maculans: no activity with 1-naphthol, 1,6-dihydroxynaphthalene, 1,7-dihydroxynaphthalene, 2,6-dihydroxynaphthalene, 2,7-dihydroxynaphthalene, 3,5-dihydroxy-2-naphthoic acid, and 3,7-dihydroxy-2-naphthoic acid [Yu 2011]; dimethylallyl diphosphate + L-tryptophan -> diphosphate + 1-(2-methylbut-3-en-2-yl)-L-tryptophan (reverse prenylation) [Rudolf 2013]; dimethylallyl diphosphate + L-tryptophan -> diphosphate + 7-dimethylallyltryptophan (catalytic efficiency for L-tryptophan is 6% compared to catalytic efficiency for L-tyrosine) [Rudolf 2013]; dimethylallyl diphosphate + L-tyrosine -> diphosphate + 4-O-dimethylallyl-L-tyrosine [Rudolf 2013]; the catalytic erfficiency with 4-mercapto-L-phenylalanine, 4-methoxy-L-tryptophan and 7-methyl-L-tryptophan is less than 1% of the reaction with L-tyrosine [Rudolf 2013]; dimethylallyl diphosphate + 3-amino-L-tyrosine -> diphosphate + 3-amino-4-O-dimethylallyl-L-tyrosine (SirD catalyzes the regiospecific O-prenylation at position C4 of tyrosine and derivatives. 3-Amino-L-tyrosine is prenylated with 108% of the activity compared to L-tyrosine) [Zou 2011]; dimethylallyl diphosphate + 3-fluoro-DL-tyrosine -> diphosphate + 4-O-dimethylallyl-3-fluoro-DL-tyrosine (SirD catalyzes the regiospecific O-prenylation at position C4 of tyrosine and derivatives. 3-Iodo-L-tyrosine is prenylated with 53.6% of the activity compared to L-tyrosine) [Zou 2011]; dimethylallyl diphosphate + 3-iodo-L-tyrosine -> diphosphate + 4-O-dimethylallyl-3-iodo-L-tyrosine (SirD catalyzes the regiospecific O-prenylation at position C4 of tyrosine and derivatives. 3-Iodo-L-tyrosine is prenylated with 27.3% of the activity compared to L-tyrosine) [Zou 2011]; dimethylallyl diphosphate + L-tyrosine -> diphosphate + 4-O-dimethylallyl-L-tyrosine (SirD catalyzes the regiospecific O-prenylation at position C4 of tyrosine and derivatives) [Zou 2011]; SirD also catalyses the C-prenylation of L-Trp derivatives, in addition to the O-prenylation [Zou 2011]; dimethylallyl diphosphate + L-3,4-dihydroxyphenylalanine -> ? (16.6% of the activity, compared to L-tyrosine. It is expected that the prenylation takes place at the 4-hydroxyl group. The structure of the product is not determined) [Kremer 2010]; dimethylallyl diphosphate + L-tyrosine -> diphosphate + 4-O-dimethylallyl-L-tyrosine (no activity with cyclo-L-Tyr-L-Ser, L-Phe, 4-hydroxybenzoate or 4-coumarate) [Kremer 2010]; SirD also prenylates L-Trp, resulting in the formation of 7-dimethylallyltryptophan. SirD catalyses the C-prenylation of L-Trp, in addition to the O-prenylation of L-Tyr, cf. EC 2.5.1.34 [Kremer 2010]
Substrates and products in Leptosphaeria maculans: 2-pentenyl diphosphate + 3-fluoro-DL-tyrosine -> diphosphate + 3-fluoro-4-O-(2-pentenyl)-DL-tyrosine (product: 20.5% conversion) [Yu 2015]; 2-pentenyl diphosphate + 4-amino-L-phenylalanine -> diphosphate + 4-(2-pentenylamino)-L-phenylalanine (product: 42.6% conversion) [Yu 2015]; 2-pentenyl diphosphate + alpha-methyl-L-tyrosine -> diphosphate + alpha-methyl-4-O-(2-pentenyl)-L-tyrosine (product: 33.5% conversion) [Yu 2015]; 2-pentenyl diphosphate + L-tyrosine -> diphosphate + 4-O-(2-pentenyl)-L-tyrosine (product: 44.3% conversion) [Yu 2015]; benzyl diphosphate + 4-amino-L-phenylalanine -> diphosphate + 4-(benzylamino)-L-phenylalanine (product: 54.6% conversion) [Yu 2015]; dimethylallyl diphosphate + 3,4-dihydroxy-L-phenylalanine -> diphosphate + 3-hydroxy-4-dimethylallyloxy-L-phenylalanine (product: 88.2% conversion) [Yu 2015]; dimethylallyl diphosphate + 3,5-dibromo-4-hydroxy-L-phenylalanine -> diphosphate + 3,5-dibromo-4-dimethylallyloxy-L-phenylalanine (product: 53.3% conversion) [Yu 2015]; dimethylallyl diphosphate + 3-fluoro-DL-tyrosine -> diphosphate + 3-fluoro-4-O-dimethylallyl-DL-tyrosine (product: 66.5% conversion) [Yu 2015]; dimethylallyl diphosphate + 3-iodo-L-tyrosine -> diphosphate + 3-iodo-4-O-dimethylallyl-L-tyrosine (product: 100% conversion) [Yu 2015]; dimethylallyl diphosphate + 4-amino-L-phenylalanine -> diphosphate + 4-(dimethylallylamino)-L-phenylalanine (product: 66.1% conversion) [Yu 2015]; dimethylallyl diphosphate + alpha-methyl-L-tyrosine -> diphosphate + alpha-methyl-4-O-dimethylallyl-L-tyrosine (product: 89.4% conversion) [Yu 2015]; dimethylallyl diphosphate + D-tyrosine -> diphosphate + 4-O-dimethylallyl-D-tyrosine (product: 57.6% conversion) [Yu 2015]; dimethylallyl diphosphate + L-tyrosine -> diphosphate + 4-O-dimethylallyl-L-tyrosine (product: 99.3% conversion) [Yu 2015]; methylallyl diphosphate + 4-amino-L-phenylalanine -> diphosphate + 4-(methylallylamino)-L-phenylalanine (product: 34.8% conversion) [Yu 2015]; methylallyl diphosphate + L-tyrosine -> diphosphate + 4-O-methylallyl-L-tyrosine (product: 28% conversion) [Yu 2015]; in presence of unnatural dimethylallyl diphosphate analogs such as methylallyl, 2-pentenyl and benzyl diphosphate for alkylation, or benzylation of the indole ring enzyme catalyzes the regiospecific O- or N-alkylation or benzylation at position C4 of the aromatic ring [Yu 2015]; (2E)-2-methylpenta-2,4-dien-1-yl diphosphate + L-tyrosine -> O-[(2E)-2-methylpenta-2,4-dien-1-yl]-L-tyrosine + diphosphate [Bandari 2017]
Substrates and products in Leptosphaeria maculans: (2E)-3-(2-methoxyphenyl)prop-2-en-1-yl trihydrogen diphosphate + L-tyrosine -> O-[(2E)-3-(2-methoxyphenyl)prop-2-en-1-yl]-L-tyrosine + diphosphate [Bandari 2017]; (2E)-3-methylpent-2-en-1-yl diphosphate + L-tyrosine -> O-[(2E)-3-methylpent-2-en-1-yl]-L-tyrosine + diphosphate [Bandari 2017]; (2E)-3-phenylbut-2-en-1-yl diphosphate + L-tyrosine -> O-[(2E)-3-phenylbut-2-en-1-yl]-L-tyrosine + diphosphate [Bandari 2017]; (2E)-3-phenylprop-2-en-1-yl diphosphate + L-tyrosine -> O-[(2E)-3-phenylprop-2-en-1-yl]-L-tyrosine + diphosphate [Bandari 2017]; (2E)-5-methylhexa-2,4-dien-1-yl diphosphate + L-tyrosine -> O-[(2E)-5-methylhexa-2,4-dien-1-yl]-L-tyrosine + diphosphate [Bandari 2017]; (2E)-but-2-en-1-yl diphosphate + L-tyrosine -> O-[(2E)-but-2-en-1-yl]-L-tyrosine + diphosphate [Bandari 2017]; (2E)-penta-2,4-dien-1-yl diphosphate + L-tyrosine -> O-[(2E)-penta-2,4-dien-1-yl]-L-tyrosine + diphosphate [Bandari 2017]; (2E,4E)-2-methylhexa-2,4-dien-1-yl diphosphate + L-tyrosine -> O-[(2E,4E)-2-methylhexa-2,4-dien-1-yl]-L-tyrosine + diphosphate [Bandari 2017]; (2E,4E)-5-phenylpenta-2,4-dien-1-yl diphosphate + L-tyrosine -> O-[(2E,4E)-5-phenylpenta-2,4-dien-1-yl]-L-tyrosine + diphosphate [Bandari 2017]; (2Z)-3-chlorobut-2-en-1-yl diphosphate + L-tyrosine -> O-[(2Z)-3-chlorobut-2-en-1-yl]-L-tyrosine + diphosphate [Bandari 2017]; 2-cyclohexylideneethyl diphosphate + L-tyrosine -> O-[2-cyclohexylideneethyl]-L-tyrosine + diphosphate [Bandari 2017]; 2-methylprop-2-en-1-yl diphosphate + L-tyrosine -> O-[2-methylprop-2-en-1-yl]-L-tyrosine + diphosphate [Bandari 2017]; 2-oxopropyl diphosphate + L-tyrosine -> O-[2-oxopropyl]-L-tyrosine + diphosphate [Bandari 2017]; 3,3-diphenylprop-2-en-1-yl diphosphate + L-tyrosine -> O-[3,3-diphenylprop-2-en-1-yl]-L-tyrosine + diphosphate [Bandari 2017]; 3-ethylpent-2-en-1-yl diphosphate + L-tyrosine -> O-[3-ethylpent-2-en-1-yl]-L-tyrosine + diphosphate [Bandari 2017]; cyanomethyl diphosphate + L-tyrosine -> O-[cyanomethyl]-L-tyrosine + diphosphate [Bandari 2017]; cyclohex-1-en-1-ylmethyl diphosphate + L-tyrosine -> O-[cyclohex-1-en-1-ylmethyl]-L-tyrosine + diphosphate [Bandari 2017]; dimethylallyl diphosphate + L-tryptophan -> diphosphate + 7-dimethylallyl-L-tryptophan [Bandari 2017]; prop-2-en-1-yl diphosphate + L-tyrosine -> O-[prop-2-en-1-yl]-L-tyrosine + diphosphate [Bandari 2017]; prop-2-yn-1-yl diphosphate + L-tyrosine -> O-[prop-2-yn-1-yl]-L-tyrosine + diphosphate [Bandari 2017]
Metals and ions in Leptosphaeria maculans: Ca2+ (5 mM, 1.4fold activation compared to activity without additives) [Kremer 2010]; no requirement for divalent metal ion [Kremer 2010]; Mg2+ (5 mM used in assay conditions) [Bandari 2017]
Inhibitors (-) in Leptosphaeria maculans: EDTA (5 mM, 12% inhibition) [Kremer 2010]
KM in Leptosphaeria maculans: 0.3 mM for L-tyrosine (pH 8.0, 30°C) [Rudolf 2013]; 0.37 mM for L-tryptophan (pH 8.0, 30°C) [Rudolf 2013]; 0.13 mM for L-tyrosine (pH 7.5, 37°C) [Kremer 2010]; 0.17 mM for dimethylallyl diphosphate (pH 7.5, 37°C) [Kremer 2010, Yu 2015]; 0.13 mM for methylallyl diphosphate (cosubstrate 4-hydroxyphenylalanine, pH 7.5, 37°C) [Yu 2015]; 0.22 mM for 2-pentenyl diphosphate (cosubstrate 4-hydroxyphenylalanine, pH 7.5, 37°C) [Yu 2015]; 0.75 mM for benzyl diphosphate (cosubstrate 4-aminophenylalanine, pH 7.5, 37°C) [Yu 2015]; 0.05 mM for (2Z)-3-chlorobut-2-en-1-yl diphosphate (at pH 7.5 and 35°C) [Bandari 2017]; 0.07 mM for (2E)-but-2-en-1-yl diphosphate (at pH 7.5 and 35°C) [Bandari 2017]; 0.12 mM for (2E,4Z)-2-methylhexa-2,4-dien-1-yl diphosphate (at pH 7.5 and 35°C) [Bandari 2017]; 0.13 mM for cyclohex-1-en-1-ylmethyl diphosphate (at pH 7.5 and 35°C) [Bandari 2017]; 0.17 mM for (2E)-2-methylpenta-2,4-dien-1-yl diphosphate (at pH 7.5 and 35°C) [Bandari 2017]; 0.2 mM for (2E)-3-methylpent-2-en-1-yl diphosphate (at pH 7.5 and 35°C) [Bandari 2017]; 0.21 mM for 2-cyclohexylideneethyl diphosphate (at pH 7.5 and 35°C) [Bandari 2017]; 0.23 mM for dimethylallyl diphosphate (with L-tyrosine as cosubstrate, at pH 7.5 and 35°C) [Bandari 2017]; 0.24 mM for 3-ethylpent-2-en-1-yl diphosphate (at pH 7.5 and 35°C) [Bandari 2017]; 0.26 mM for (2E)-penta-2,4-dien-1-yl diphosphate (at pH 7.5 and 35°C) [Bandari 2017]; 0.73 mM for (2E)-5-methylhexa-2,4-dien-1-yl diphosphate (at pH 7.5 and 35°C) [Bandari 2017]
kcat in Leptosphaeria maculans: 0.095 s-1 for L-tryptophan (pH 8.0, 30°C) [Rudolf 2013]; 1.3 s-1 for L-tyrosine (pH 8.0, 30°C) [Rudolf 2013]; 1 s-1 for L-tyrosine (pH 7.5, 37°C) [Kremer 2010]; 0.002 s-1 for 2-pentenyl diphosphate (cosubstrate 4-hydroxyphenylalanine, pH 7.5, 37°C) [Yu 2015]; 0.003 s-1 for methylallyl diphosphate (cosubstrate 4-hydroxyphenylalanine, pH 7.5, 37°C) [Yu 2015]; 0.028 s-1 for benzyl diphosphate (cosubstrate 4-aminophenylalanine, pH 7.5, 37°C) [Yu 2015]; 1 s-1 for dimethylallyl diphosphate (pH 7.5, 37°C) [Yu 2015]; 0.00067 s-1 for (2Z)-3-chlorobut-2-en-1-yl diphosphate (at pH 7.5 and 35°C) [Bandari 2017]; 0.00083 s-1 for (2E)-penta-2,4-dien-1-yl diphosphate (at pH 7.5 and 35°C) [Bandari 2017]; 0.001 s-1 for (2E)-but-2-en-1-yl diphosphate (at pH 7.5 and 35°C) [Bandari 2017]; 0.00167 s-1 for (2E)-5-methylhexa-2,4-dien-1-yl diphosphate (at pH 7.5 and 35°C) [Bandari 2017]; 0.00367 s-1 for (2E)-2-methylpenta-2,4-dien-1-yl diphosphate (at pH 7.5 and 35°C) [Bandari 2017]; 0.0055 s-1 for cyclohex-1-en-1-ylmethyl diphosphate (at pH 7.5 and 35°C) [Bandari 2017]; 0.0123 s-1 for (2E,4Z)-2-methylhexa-2,4-dien-1-yl diphosphate (at pH 7.5 and 35°C) [Bandari 2017]; 0.055 s-1 for 3-ethylpent-2-en-1-yl diphosphate (at pH 7.5 and 35°C) [Bandari 2017]; 0.0583 s-1 for 2-cyclohexylideneethyl diphosphate (at pH 7.5 and 35°C) [Bandari 2017]; 0.3 s-1 for (2E)-3-methylpent-2-en-1-yl diphosphate (at pH 7.5 and 35°C) [Bandari 2017]; 0.683 s-1 for dimethylallyl diphosphate (with L-tyrosine as cosubstrate, at pH 7.5 and 35°C) [Bandari 2017]
kcat/KM in Leptosphaeria maculans: 0.26 mM-1 s-1 for L-tryptophan (pH 8.0, 30°C) [Rudolf 2013]; 4.3 mM-1 s-1 for L-tyrosine (pH 8.0, 30°C) [Rudolf 2013]; 7.7 mM-1 s-1 for L-tyrosine (pH 7.5, 37°C) [Kremer 2010]; 0.021 mM-1 s-1 for methylallyl diphosphate (cosubstrate 4-hydroxyphenylalanine, pH 7.5, 37°C) [Yu 2015]; 0.037 mM-1 s-1 for benzyl diphosphate (cosubstrate 4-aminophenylalanine, pH 7.5, 37°C) [Yu 2015]; 0.098 mM-1 s-1 for 2-pentenyl diphosphate (cosubstrate 4-hydroxyphenylalanine, pH 7.5, 37°C) [Yu 2015]; 5.88 mM-1 s-1 for dimethylallyl diphosphate (pH 7.5, 37°C) [Yu 2015]; 0.0023 mM-1 s-1 for (2E)-5-methylhexa-2,4-dien-1-yl diphosphate (at pH 7.5 and 35°C) [Bandari 2017]; 0.0033 mM-1 s-1 for (2E)-penta-2,4-dien-1-yl diphosphate (at pH 7.5 and 35°C) [Bandari 2017]; 0.015 mM-1 s-1 for (2E)-but-2-en-1-yl diphosphate (at pH 7.5 and 35°C) [Bandari 2017]; 0.0167 mM-1 s-1 for (2Z)-3-chlorobut-2-en-1-yl diphosphate (at pH 7.5 and 35°C) [Bandari 2017]; 0.0217 mM-1 s-1 for (2E)-2-methylpenta-2,4-dien-1-yl diphosphate (at pH 7.5 and 35°C) [Bandari 2017]; 0.042 mM-1 s-1 for cyclohex-1-en-1-ylmethyl diphosphate (at pH 7.5 and 35°C) [Bandari 2017]; 0.1017 mM-1 s-1 for (2E,4Z)-2-methylhexa-2,4-dien-1-yl diphosphate (at pH 7.5 and 35°C) [Bandari 2017]; 0.23 mM-1 s-1 for 3-ethylpent-2-en-1-yl diphosphate (at pH 7.5 and 35°C) [Bandari 2017]; 0.267 mM-1 s-1 for 2-cyclohexylideneethyl diphosphate (at pH 7.5 and 35°C) [Bandari 2017]; 1.5 mM-1 s-1 for (2E)-3-methylpent-2-en-1-yl diphosphate (at pH 7.5 and 35°C) [Bandari 2017]; 2.97 mM-1 s-1 for dimethylallyl diphosphate (with L-tyrosine as cosubstrate, at pH 7.5 and 35°C) [Bandari 2017]
Function in Leptosphaeria maculans: physiological function (the enzyme is involved in biosynthesis of sirodesmin PL) [Zou 2011]; physiological function (the enzyme is involved in biosynthesis of the epidithiopiperazinedione toxin sirodesmin PL by the phytopathogenic ascomycete Leptosphaeria maculans) [Kremer 2010]
Subunits in Leptosphaeria maculans: dimer (2 * 50000, SDS-PAGE) [Kremer 2010]
Molecular weight in Leptosphaeria maculans: 50000 Da (2 * 50000, SDS-PAGE) [Kremer 2010]; 100000 Da (His6-tagged enzyme, gel filtration) [Kremer 2010]
pH optimum in Leptosphaeria maculans: 8 (assay at) [Rudolf 2013]; 7.5 (assay at) [Zou 2011, Kremer 2010]
Temperature optimum in Leptosphaeria maculans: 30 °C (assay at) [Rudolf 2013]; 37 °C (assay at) [Zou 2011, Kremer 2010]
Cloning in Leptosphaeria maculans: overproduction of His6-SirD in Escherichia coli [Zou 2011]; overexpression in Escherichia coli [Kremer 2010]; expressed in Escherichia coli BL21(DE3) cells [Bandari 2017]
Purification in Leptosphaeria maculans: Ni-NTA column chromatography [Bandari 2017]
Application in Leptosphaeria maculans: synthesis (the specific 4-O-prenylation of tyrosine derivatives by SirD could find usage for production of prenylated tyrosine derivatives by chemoenzymatic synthesis) [Zou 2011]; synthesis (the broad alkyl donor specificity of SirD opens the door for the interrogation of the alkyl donor specificity of other prenyltransferases for potential utility as biocatalysts for differential alkylation applications) [Bandari 2017]
Names used in Leptosphaeria maculans: SirD [Yu 2011, Rudolf 2013, Zou 2011, Kremer 2010, Yu 2015, Bandari 2017]; tyrosine O-prenyltransferase [Yu 2011, Bandari 2017]; tyrosine-O-prenyltransferase [Bandari 2017]

Protein in Aspergillus niger: An13g01840 (A2R1N3) (An13g01840 (A2R1N3): gene An13g01840 or ANI_1_660114) [Fan 2014]; studied in [Yu 2015, Fan 2015b]
Natural substrates and products in Aspergillus niger: dimethylallyl diphosphate + L-tyrosine -> diphosphate + 4-O-dimethylallyl-L-tyrosine [Fan 2014]; dimethylallyl diphosphate + L-tyrosine -> diphosphate + 4-O-dimethylallyl-L-tyrosine (O-4 prenylation) [Fan 2015b]
Substrates and products in Aspergillus niger: dimethylallyl diphosphate + 3,4-dihydroxy-L-phenylalanine -> ? (98% activity compared to 3-iodo-L-tyrosine) [Fan 2014]; dimethylallyl diphosphate + 3,4-dihydroxy-L-phenylalanine -> diphosphate + ? [Fan 2014]; dimethylallyl diphosphate + 3-fluoro-DL-tyrosine -> ? (53% activity compared to 3-iodo-L-tyrosine) [Fan 2014]; dimethylallyl diphosphate + 3-iodo-L-tyrosine -> ? (100% activity) [Fan 2014]; dimethylallyl diphosphate + 3-iodo-L-tyrosine -> diphosphate + ? [Fan 2014]; dimethylallyl diphosphate + 4-amino-L-phenylalanine -> ? (23% activity compared to 3-iodo-L-tyrosine) [Fan 2014]; dimethylallyl diphosphate + 4-amino-L-phenylalanine -> diphosphate + 4-dimethylallylamino-L-phenylalanine (prenylation at 4-O- or N-atom) [Fan 2014]; dimethylallyl diphosphate + 4-methyl-DL-tryptophan -> ? (13% activity compared to 3-iodo-L-tyrosine) [Fan 2014]; dimethylallyl diphosphate + 4-methyl-DL-tryptophan -> diphosphate + 7-dimethylallyl-4-methyl-L-tryptophan (41% activity compared to 3-iodo-L-tyrosine) [Fan 2014]; dimethylallyl diphosphate + 5-methyl-DL-tryptophan -> diphosphate + 7-dimethylally-5-methyl-L-tryptophan (10% activity compared to 3-iodo-L-tyrosine) [Fan 2014]; dimethylallyl diphosphate + alpha-methyl-L-tyrosine -> ? (98% activity compared to 3-iodo-L-tyrosine) [Fan 2014]; dimethylallyl diphosphate + D-tyrosine -> ? (33% activity compared to 3-iodo-L-tyrosine) [Fan 2014]; dimethylallyl diphosphate + D-tyrosine -> diphosphate + 4-O-dimethylallyl-D-tyrosine [Fan 2014]; dimethylallyl diphosphate + L-tryptophan -> diphosphate + 7-dimethylallyl-L-tryptophan (33% activity compared to 3-iodo-L-tyrosine) [Fan 2014]; dimethylallyl diphosphate + L-tyrosine -> diphosphate + 4-O-dimethylallyl-L-tyrosine (98% activity compared to 3-iodo-L-tyrosine) [Fan 2014]; the enzyme shows a wider substrate spectrum compared to tyrosine prenyltransferase SirD. It catalyzes O-prenylation of L-tyrosine, EC 2.5.1.122, and also accepts 4-amino-L-phenylalanine for an N-prenylation and L-tryptophan for a C7-prenylation, EC 2.5.1.80. It is also active with 4-amino-L-phenylalanine as well as 4- and 5-methyl-DL-tryptophan. HRMS analysis of the enzyme products, overview. 3,5-dibromo-L-tyrosine is a poor substrate [Fan 2014]; 2-pentenyl diphosphate + 3-fluoro-DL-tyrosine -> diphosphate + 3-fluoro-4-O-(2-pentenyl)-DL-tyrosine (product: 43.9% conversion) [Yu 2015]; 2-pentenyl diphosphate + 4-amino-L-phenylalanine -> diphosphate + 4-(2-pentenylamino)-L-phenylalanine (product: 46.4% conversion) [Yu 2015]
Substrates and products in Aspergillus niger: 2-pentenyl diphosphate + alpha-methyl-L-tyrosine -> diphosphate + alpha-methyl-4-O-(2-pentenyl)-L-tyrosine (product: 10.3% conversion) [Yu 2015]; 2-pentenyl diphosphate + L-tyrosine -> diphosphate + 4-O-(2-pentenyl)-L-tyrosine (product: 56.6% conversion) [Yu 2015]; benzyl diphosphate + 4-amino-L-phenylalanine -> diphosphate + 4-(benzylamino)-L-phenylalanine (product: 67.2% conversion) [Yu 2015]; dimethylallyl diphosphate + 3,4-dihydroxy-L-phenylalanine -> diphosphate + 3-hydroxy-4-dimethylallyloxy-L-phenylalanine (product: 100% conversion) [Yu 2015]; dimethylallyl diphosphate + 3,5-dibromo-4-hydroxy-L-phenylalanine -> diphosphate + 3,5-dibromo-4-dimethylallyloxy-L-phenylalanine (product: 20.6% conversion) [Yu 2015]; dimethylallyl diphosphate + 3-fluoro-DL-tyrosine -> diphosphate + 3-fluoro-4-O-dimethylallyl-DL-tyrosine (product: 50.1% conversion) [Yu 2015]; dimethylallyl diphosphate + 3-iodo-L-tyrosine -> diphosphate + 3-iodo-4-O-dimethylallyl-L-tyrosine (product: 100% conversion) [Yu 2015]; dimethylallyl diphosphate + 4-amino-L-phenylalanine -> diphosphate + 4-(dimethylallylamino)-L-phenylalanine (product: 78.1% conversion) [Yu 2015]; dimethylallyl diphosphate + alpha-methyl-L-tyrosine -> diphosphate + alpha-methyl-4-O-dimethylallyl-L-tyrosine (product: 98.3% conversion) [Yu 2015]; dimethylallyl diphosphate + D-tyrosine -> diphosphate + 4-O-dimethylallyl-D-tyrosine (product: 59.5% conversion) [Yu 2015]; dimethylallyl diphosphate + L-tyrosine -> diphosphate + 4-O-dimethylallyl-L-tyrosine (product: 89.1% conversion) [Yu 2015]; methylallyl diphosphate + 4-amino-L-phenylalanine -> diphosphate + 4-(methylallylamino)-L-phenylalanine (product: 57.7% conversion) [Yu 2015]; methylallyl diphosphate + L-tyrosine -> diphosphate + 4-O-methylallyl-L-tyrosine (product: 21.2% conversion) [Yu 2015]; in presence of unnatural dimethylallyl diphosphate analogs such as methylallyl, 2-pentenyl and benzyl diphosphate for alkylation, or benzylation of the indole ring enzyme catalyzes the regiospecific O- or N-alkylation or benzylation at position C4 of the aromatic ring [Yu 2015]; dimethylallyl diphosphate + L-o-tyrosine -> diphosphate + 5-(3-methylbut-2-enyl)-L-o-tyrosine (C-5 prenylation) [Fan 2015b]; dimethylallyl diphosphate + L-tryptophan -> diphosphate + 7-(3-methylbut-2-enyl)-L-tryptophan (C-7 prenylation) [Fan 2015b]; HR-ESI-MS and NMR product analysis. No activity with L-m-tyrosine [Fan 2015b]
Metals and ions in Aspergillus niger: Ca2+ (activates) [Fan 2014, Fan 2015b]; Mg2+ (activates) [Fan 2014]; addition of K+, Na+, Mg2+, Mn2+, Co2+, or EDTA to the reaction mixture does not change the enzyme activity significantly [Fan 2014]; no significant effects on enzyme activity by K+, Na+, Mg2+, Mn2+, Co2+, or EDTA [Fan 2014]
Inhibitors (-) in Aspergillus niger: Cu2+ (strong inhibition) [Fan 2014]; Zn2+ (slight inhibition) [Fan 2014]
KM in Aspergillus niger: 0.19 mM for L-tryptophan (at pH 7.5 and 37°C) [Fan 2014]; 0.19 mM for 3,4-dihydroxy-L-phenylalanine (at pH 7.5 and 37°C) [Fan 2014]; 0.22 mM for D-tyrosine (at pH 7.5 and 37°C) [Fan 2014]; 0.24 mM for L-tyrosine (pH 7.5, 37°C) [Fan 2014]; 0.24 mM for L-tyrosine (at pH 7.5 and 37°C) [Fan 2014]; 0.25 mM for 4-methyl-DL-tryptophan (at pH 7.5 and 37°C) [Fan 2014]; 0.29 mM for 3-iodo-L-tyrosine (at pH 7.5 and 37°C) [Fan 2014]; 0.42 mM for alpha-methyl-L-tyrosine (at pH 7.5 and 37°C) [Fan 2014]; 0.69 mM for 4-methyl-DL-tryptophan (at pH 7.5 and 37°C) [Fan 2014]; 0.71 mM for dimethylallyl diphosphate (pH 7.5, 37°C) [Fan 2014, Yu 2015]; 0.71 mM for dimethylallyl diphosphate (with 3-iodo-L-tyrosine as cosubstrate, at pH 7.5 and 37°C) [Fan 2014]; 0.029 mM for methylallyl diphosphate (cosubstrate 4-hydroxyphenylalanine, pH 7.5, 37°C) [Yu 2015]; 0.23 mM for 2-pentenyl diphosphate (cosubstrate 4-hydroxyphenylalanine, pH 7.5, 37°C) [Yu 2015]; 0.52 mM for benzyl diphosphate (cosubstrate 4-aminophenylalanine, pH 7.5, 37°C) [Yu 2015]; 0.58 mM for L-o-tyrosine (pH 7.5, 37°C, recombinant enzyme) [Fan 2015b]
kcat in Aspergillus niger: 0.0036 s-1 for 4-methyl-DL-tryptophan (at pH 7.5 and 37°C) [Fan 2014]; 0.0053 s-1 for L-tryptophan (at pH 7.5 and 37°C) [Fan 2014]; 0.16 s-1 for D-tyrosine (at pH 7.5 and 37°C) [Fan 2014]; 0.16 s-1 for 3-iodo-L-tyrosine (at pH 7.5 and 37°C) [Fan 2014]; 0.2 s-1 for 4-methyl-DL-tryptophan (at pH 7.5 and 37°C) [Fan 2014]; 0.26 s-1 for alpha-methyl-L-tyrosine (at pH 7.5 and 37°C) [Fan 2014]; 0.27 s-1 for 3,4-dihydroxy-L-phenylalanine (at pH 7.5 and 37°C) [Fan 2014]; 0.58 s-1 for L-tyrosine (pH 7.5, 37°C) [Fan 2014]; 0.58 s-1 for L-tyrosine (at pH 7.5 and 37°C) [Fan 2014]; 0.69 s-1 for dimethylallyl diphosphate (with 3-iodo-L-tyrosine as cosubstrate, at pH 7.5 and 37°C) [Fan 2014]; 0.002 s-1 for methylallyl diphosphate (cosubstrate 4-hydroxyphenylalanine, pH 7.5, 37°C) [Yu 2015]; 0.003 s-1 for 2-pentenyl diphosphate (cosubstrate 4-hydroxyphenylalanine, pH 7.5, 37°C) [Yu 2015]; 0.016 s-1 for benzyl diphosphate (cosubstrate 4-aminophenylalanine, pH 7.5, 37°C) [Yu 2015]; 0.69 s-1 for dimethylallyl diphosphate (pH 7.5, 37°C) [Yu 2015]; 0.014 s-1 for L-o-tyrosine (pH 7.5, 37°C, recombinant enzyme) [Fan 2015b]
kcat/KM in Aspergillus niger: 0.028 mM-1 s-1 for L-tryptophan (at pH 7.5 and 37°C) [Fan 2014]; 0.043 mM-1 s-1 for 4-methyl-DL-tryptophan (at pH 7.5 and 37°C) [Fan 2014]; 0.551 mM-1 s-1 for 3-iodo-L-tyrosine (at pH 7.5 and 37°C) [Fan 2014]; 0.619 mM-1 s-1 for alpha-methyl-L-tyrosine (at pH 7.5 and 37°C) [Fan 2014]; 0.727 mM-1 s-1 for D-tyrosine (at pH 7.5 and 37°C) [Fan 2014]; 0.8 mM-1 s-1 for 4-methyl-DL-tryptophan (at pH 7.5 and 37°C) [Fan 2014]; 0.972 mM-1 s-1 for dimethylallyl diphosphate (with 3-iodo-L-tyrosine as cosubstrate, at pH 7.5 and 37°C) [Fan 2014]; 1.421 mM-1 s-1 for 3,4-dihydroxy-L-phenylalanine (at pH 7.5 and 37°C) [Fan 2014]; 0.014 mM-1 s-1 for 2-pentenyl diphosphate (cosubstrate 4-hydroxyphenylalanine, pH 7.5, 37°C) [Yu 2015]; 0.031 mM-1 s-1 for benzyl diphosphate (cosubstrate 4-aminophenylalanine, pH 7.5, 37°C) [Yu 2015]; 0.069 mM-1 s-1 for methylallyl diphosphate (cosubstrate 4-hydroxyphenylalanine, pH 7.5, 37°C) [Yu 2015]; 0.0241 mM-1 s-1 for L-o-tyrosine (pH 7.5, 37°C, recombinant enzyme) [Fan 2015b]
Function in Aspergillus niger: evolution (the enzyme is a member of the DMATS superfamily) [Fan 2014]; evolution (the enzyme is part of the DMATS superfamily) [Fan 2015b]
Source tissue in Aspergillus niger: mycelium [Fan 2014]
Subunits in Aspergillus niger: x * 52700, calculated from amino acid sequence [Fan 2014]; x * 53500, recombinant His6-tagged enzyme, SDS-PAGE, x * 52700, about, sequence calculation [Fan 2014]
Molecular weight in Aspergillus niger: 52700 Da [Fan 2014]; 52700 Da (x * 52700, calculated from amino acid sequence) [Fan 2014]; 53500 Da [Fan 2014]; 228000 Da (recombinant His6-tagged enzyme, gel filtration) [Fan 2014]
pH optimum in Aspergillus niger: 7.5 (assay at) [Fan 2014, Fan 2015b]
Temperature optimum in Aspergillus niger: 37 °C (assay at) [Fan 2014, Fan 2015b]
Cloning in Aspergillus niger: gene An13g01840, DNA and amino acid sequence determination and analysis, overexpression of His6-tagged enzyme in Escherichia coli strain SoluBL21, subcloning in Escherichia coli strain XL1 BlueMRF' [Fan 2014]
Purification in Aspergillus niger: recombinant His6-tagged enzyme from Escherichia coli strain BL21 to near homogeneity by nickel affinity chromatography and desalting gel filtration [Fan 2014]
Names used in Aspergillus niger: ANI_1_660114 [Fan 2014]; CAK41583 [Fan 2014]; tyrosine O-prenyltransferase [Fan 2014]; TyrPT [Fan 2014, Yu 2015, Fan 2015b]

Protein in Aspergillus fumigatus: studied in [Fan 2015a]
Natural substrates and products in Aspergillus fumigatus: dimethylallyl diphosphate + L-tyrosine -> diphosphate + 4-O-dimethylallyl-L-tyrosine [Fan 2015a]
Substrates and products in Aspergillus fumigatus: the enzyme catalyzes C7-prenylation of the indole ring, EC 2.5.1.80, but also accepts L-tyrosine as substrate and converts it to an O-prenylated derivative, EC 2.5.1.122. 7-DMATS is able to take L-tyrosine and two derivatives thereof as substrates and catalyzed the same O- or N-prenylation [Fan 2015a]

References:
[Yu 2011] Yu, X.; Xie, X.; Li, S.M. Substrate promiscuity of secondary metabolite enzymes: prenylation of hydroxynaphthalenes by fungal indole prenyltransferases (2011), Appl. Microbiol. Biotechnol., 92, 737-748.
[Rudolf 2013] Rudolf, J.D.; Poulter, C.D. Tyrosine O-prenyltransferase SirD catalyzes S-, C-, and N-prenylations on tyrosine and tryptophan derivatives (2013), ACS Chem. Biol., 8, 2707-2714.
[Zou 2011] Zou, H.X.; Xie, X.; Zheng, X.D.; Li, S.M. The tyrosine O-prenyltransferase SirD catalyzes O-, N-, and C-prenylations (2011), Appl. Microbiol. Biotechnol., 89, 1443-1451.
[Kremer 2010] Kremer, A.; Li, S.M. A tyrosine O-prenyltransferase catalyses the first pathway-specific step in the biosynthesis of sirodesmin PL (2010), Microbiology, 156, 278-286.
[Fan 2014] Fan, A.; Chen, H.; Wu, R.; Xu, H.; Li, S.M. A new member of the DMATS superfamily from Aspergillus niger catalyzes prenylations of both tyrosine and tryptophan derivatives (2014), Appl. Microbiol. Biotechnol., 98, 10119-10129.
[Yu 2015] Yu, H.; Liebhold, M.; Xie, X.; Li, S.M. Tyrosine O-prenyltransferases TyrPT and SirD displaying similar behavior toward unnatural alkyl or benzyl diphosphate as their natural prenyl donor dimethylallyl diphosphate (2015), Appl. Microbiol. Biotechnol., 99, 7115-7124.
[Fan 2015a] Fan, A.; Zocher, G.; Stec, E.; Stehle, T.; Li, S.M. Site-directed mutagenesis switching a dimethylallyl tryptophan synthase to a specific tyrosine C3-prenylating enzyme (2015), J. Biol. Chem., 290, 1364-1373.
[Fan 2015b] Fan, A.; Xie, X.; Li, S.M. Tryptophan prenyltransferases showing higher catalytic activities for Friedel-Crafts alkylation of o- and m-tyrosines than tyrosine prenyltransferases (2015), Org. Biomol. Chem., 13, 7551-7557.
[Bandari 2017] Bandari, C.; Scull, E.M.; Masterson, J.M.; Tran, R.H.Q.; Foster, S.B.; Nicholas, K.M.; Singh, S. Determination of alkyl-donor promiscuity of tyrosine-O-prenyltransferase SirD from Leptosphaeria maculans (2017), ChemBioChem, 18, 2323-2327 .